ACTR1A
Organism: Homo sapiens

Complexes listed under this subunit:
dynactin complex: ACTR1B, ACTR1A, DCTN2, CEP350, CLIP3, ACTR10 [Compleat; PMID 16291862]
dynactin complex: DCTN6, DCTN3, ACTR1B, ACTR1A, DCTN2, ACTR10 [Compleat; PMID 9722614, 7696711, 8647893]